One subsystem of Published model iMO1056, a genome-scale metabolic model of Pseudomonas aeruginosa PAO1: 1 reaction and 1 gene.
The model file names no subsystems; reactions are grouped by the subsystem or pathway that their identifiers have in BiGG, VMH, KEGG or MetaCyc, so a group may be only a fragment of its pathway.

1. phosphoribosylanthranilate isomerase, EC 5.3.1.24
   N-(5-Phospho-D-ribosyl)anthranilate <-> 1-(2-Carboxyphenylamino)-1-deoxy-D-ribulose 5-phosphate  (cytosol)
   Genes: trpF [PA3113]

Subsystem: Phenylalanine, tyrosine and tryptophan biosynthesis